Candidate Homo sapiens genes, from OCR of the figure and alias matching: C3, C1S, C1R, C4B, C5

Caption: Overview of the C cascade. The C cascade can be activated through the classic pathway, the alternative pathway, and the mannose binding lectin pathway. Activation through each of these pathways generates C3-convertases (shown in blue font), enzyme complexes that cleave C3 and generate C3b. Further amplification of C activation through the alternative pathway generates additional C3b. C3b combines with the C3-convertases to create C5-convertases (shown in green font), enzyme complexes that cleave C5. Full activation of the C cascade generates several proinflammatory fragments: C3a, C3b, C5a, and C5b-9 (shown in red font). Although the C system is activated in most forms of glomerular disease, the mechanisms of activation and the pathways involved are distinct. Some of the diseases in which each pathway is involved are listed.
Paper: All Things Complement. Joshua M. Thurman, et al. Clin J Am Soc Nephrol. 2016 Oct 7;11(10):1856-1866. PMC5053787, F1
Pathway figure: Complement cascade
